Receptor: PVR
Organism: Homo sapiens
Protein name: Poliovirus receptor

Ligands in cell-cell communication lists:
VTN (Vitronectin): listed by CellTalkDB, Cellinker (via LIANA), ConnectomeDB2025, LIANA consensus, LRdb, NicheNet v2, OmniPath ligrecextra, Ramilowski 2015, connectomeDB2020, iTALK; secreted ligand; literature supported; PMID 11437656, 16189514
NECTIN3 (Nectin-3): listed by CellChatDB (via LIANA), CellChatDB v2, CellPhoneDB v5, Cellinker (via LIANA), HPMR (via LIANA), ICELLNET v2, LIANA consensus, NicheNet v2, connectomeDB2020; NECTIN signalling; cell-cell contact; Signaling by Nectin; ligand-receptor; plasma membrane ligand; PMID 23027581, 19011627, 12740392, 11544254, 12011057
CD96 (T-cell surface protein tactile): listed by CellChatDB (via LIANA), CellChatDB v2, Cellinker (via LIANA), ConnectomeDB2025, LIANA consensus, NicheNet v2, connectomeDB2020; CD96 signalling; cell-cell contact; plasma membrane ligand; inferred from the human pair; PMID 15034010, 17971293
TIGIT (T-cell immunoreceptor with Ig and ITIM domains): listed by CellChatDB (via LIANA), Cellinker (via LIANA), ConnectomeDB2025, LIANA consensus, NicheNet v1, NicheNet v2, connectomeDB2020; plasma membrane ligand; predicted; PMID 19815499, 19011627
CD226 (CD226 antigen): listed by CellChatDB (via LIANA), Cellinker (via LIANA), ConnectomeDB2025, NicheNet v1, NicheNet v2, connectomeDB2020; most lists have ligand and receptor the other way round; plasma membrane ligand; predicted; PMID 15607800
TNFSF9 (Tumor necrosis factor ligand superfamily member 9): listed by CellPhoneDB (via LIANA), CellTalkDB, LIANA consensus, NicheNet v2; PMID 32103204
KIR2DL5A (Killer cell immunoglobulin-like receptor 2DL5A): listed by ConnectomeDB2025, NicheNet v2; most lists have ligand and receptor the other way round; PMID 36377656
NECTIN2 (Nectin-2): listed by Cellinker (via LIANA), NicheNet v2
CDH1 (Cadherin-1): listed by NicheNet v1; predicted
NECTIN4 (Nectin-4): listed by NicheNet v2